ERCC6L (excision repair cross-complementing rodent repair deficiency, complementation group 6-like)
Signalling relations curated in SPIKE. Organism: Homo sapiens.

- Interacts with: RPA3 (IP) [PMID 17353931]; PLK1 [PMID 20360068]; RB1CC1 (IP) [PMID 17353931]